SAC is abundant in kidney intercalated cells (ICs; an A-type acid secreting cell is illustrated here), where it colocalizes extensively with the V-ATPase
Molecular Mechanisms of Acid-Base Sensing by the Kidney. Dennis Brown, et al. J Am Soc Nephrol. 2012 May;23(5):774-780. PMC3338302, F1

The sAC is abundant in kidney intercalated cells (ICs; an A-type acid secreting cell is illustrated here), where it colocalizes extensively with the V-ATPase. sAC generates cAMP in response to an increase in intracellular HCO3−, a process that is enhanced by a parallel increase in Ca2+. This cAMP signal results in an accumulation of V-ATPase (shown as ball and stalk-like structures here) at the apical surface of A-ICs, possibly upon phosphorylation (P) of one or more subunits of the V-ATPase. This apical accumulation could occur by increased exocytosis of V-ATPase–containing vesicles, and/or reduced endocytosis of the V-ATPase. The increased [HCO3−] in the cell could result from an increase in luminal HCO3− due to, for example, defective proximal tubule reabsorption (e.g., renal Fanconi syndrome) that leads to metabolic acidosis. Activation of ICs by increasing apical V-ATPase is a homeostatic mechanism to correct this acidosis. One proposed apical entry pathway for luminal HCO3− in ICs is the sodium/bicarbonate co-transporter NBC3. Increased intracellular [HCO3−] might also result from increased basolateral CO2, which is converted to HCO3− and H+ by cytosolic CAII, which is abundant in ICs. Indeed, an increase in basolateral CO2 stimulates apical proton secretion by A-ICs. A remaining puzzle is how A-type (acid-secreting) and B-type (bicarbonate-secreting) ICs differentially respond to variations in systemic acid/base levels to modulate V-ATPase trafficking into and out of their apical and basolateral membranes, respectively. PC, principal cell.

Possible Homo sapiens genes, matched automatically to the figure's text: BRD2, SLC4A7, SLC4A8, ATP8A2, PRKAR1A, PRKAR1B, PRKAR2A, PRKAR2B, PRKACA, PRKACB, PRKACG, ADCY10, PC, CA2
